Reaction: Tetrahydromonapterin (MNXM1102194) + O2 (MNXM735438) + L-phenylalanine (MNXM741664) = Dihydromonapterin (MNXM148224) + L-tyrosine (MNXM76) + H2O (WATER)
Not balanced or not checked.
Compounds:
- Tetrahydromonapterin (MNXM1102194; biggM:thmnp)
- O2 (MNXM735438; chebi:15379), O2, charge 0, SMILES O=O
- L-phenylalanine (MNXM741664; chebi:58095), C9H11NO2, charge 0, SMILES [NH3+][C@@H](CC1=CC=CC=C1)C(=O)[O-]
- Dihydromonapterin (MNXM148224; biggM:dhmpt)
- L-tyrosine (MNXM76; chebi:58315), C9H11NO3, charge 0, SMILES [NH3+][C@@H](CC1=CC=C(O)C=C1)C(=O)[O-]
- H2O (WATER; mnx:WATER), H2O, charge 0, SMILES [H]O[H]

The same reaction in each source database:
- BiGG: Dihydromonapterin + H2O H2O + L-Tyrosine = O2 O2 + L-Phenylalanine + Tetrahydromonapterin

Names: L Phenylalanine tetrahydrobiopterinoxygen oxidoreductase Tetrahydromonapterin

Source identifiers: BiGG PHETHPTOX3
MetaNetX MNXR160669
